Candidate Homo sapiens genes, from OCR of the figure and alias matching: IFNAR1, IFNAR2, IFNGR1, IFNGR2, IRF1, B2M, PDK1, EGFR, TGFBR1
Candidate Mus musculus genes, from OCR of the figure and alias matching: Ifnar1, Ifna, Stat2, Irf9, Ifnar2, Ifngr1, Ifngr2, Irf1, B2m, Pdk1, Egfr, Tgfbr1, ras

Caption: Possible deficiencies in antigen presenting machinery. (1) Acquired mutations, transcriptional or post-transcriptional regulations in HLA or antigen presentation machinery (APM) genes or epigenetic modifications in their promoter regions. (2, 3) Defects in type-I or type-II interferon pathways, which are direct stimulators of HLA-I expression. (4) Aberrant activation of PI3K-Akt oncogenic pathway interferes with phosphorylation of STAT1 and hinders interferon mediated HLA-I expression. (5) Oncogenic BRAF mutation can drive internalization and endosomal degradation of surface HLA-I antigens. (6) Autophagy cargo receptor NBR1 protein can bind to HLA-I leads to autophagy-mediated degradation. (7) Defects in the proteasome components (LMP2, LMP9 or MECL-1, etc). (8) Defects in the peptide transport or ER peptide loading complex (TAP1/TAP2, ERp57, calnexin, calreticulin). (9) Downregulation of light chain β2M can lead to complete absence of HLA-I. (10) Microenvironmental conditions such as glucose deprivation, hypoxia, acidosis or excessive IL-10, TGF-β levels can also drive loss of HLA. β2M, β−2-microglobulin; ER, endoplasmic reticulum; HLA, human leucocyte antigen; IFNAR1, interferon alpha and beta receptor 1; IL-10, interleukin 10; ISRE, interferon stimulated response element; TAP1, transporter associated with antigen processing 1; TGF-β, transforming growth factor-β.
Paper: Deregulation of HLA-I in cancer and its central importance for immunotherapy. Ahmet Hazini, et al. J Immunother Cancer. 2021;9(8):e002899. PMC8344275, F1
Pathway figure: Deregulation of HLA-I in cancer and its central importance for immunotherapy
